Molybdopterin biosynthesis in Clostridium perfringens (strain 13 / Type A)

Class: Cofactor biosynthesis

Member: GTP 3',8-cyclase, gene moaA (CPE1790), UniProt Q9WX96, EC 4.1.99.22
  GTP + AH2 + S-adenosyl-L-methionine = (8S)-3',8-cyclo-7,8-dihydroguanosine 5'-triphosphate + 5'-deoxyadenosine + L-methionine + A + H(+) [RHEA:49576]
  Cofactors: [4Fe-4S] cluster
  Function: Catalyzes the cyclization of GTP to (8S)-3',8-cyclo-7,8-dihydroguanosine 5'-triphosphate.
  Evidence for the pathway: by sequence model
Member: Cyclic pyranopterin monophosphate synthase, gene moaC (CPE2083), UniProt Q8XIN2, EC 4.6.1.17
  (8S)-3',8-cyclo-7,8-dihydroguanosine 5'-triphosphate = cyclic pyranopterin phosphate + diphosphate [RHEA:49580]
  Function: Catalyzes the conversion of (8S)-3',8-cyclo-7,8-dihydroguanosine 5'-triphosphate to cyclic pyranopterin monophosphate (cPMP).
  Evidence for the pathway: by sequence model
